EC 2.3.1.117: 2,3,4,5-tetrahydropyridine-2,6-dicarboxylate N-succinyltransferase

Other names: succinyl-CoA:tetrahydrodipicolinate N-succinyltransferase; tetrahydrodipicolinate N-succinyltransferase; tetrahydrodipicolinate succinylase; tetrahydrodipicolinate succinyltransferase
Class: Transferases (EC 2.-.-.-) > Acyltransferases (EC 2.3.-.-) > Transferring groups other than amino-acyl groups (EC 2.3.1.-)
Reaction catalysed:
- (S)-2,3,4,5-tetrahydrodipicolinate + succinyl-CoA + H2O = (S)-2-succinylamino-6-oxoheptanedioate + CoA
Rhea reactions: (S)-2,3,4,5-tetrahydrodipicolinate + succinyl-CoA + H2O = (S)-2-succinylamino-6-oxoheptanedioate + CoA (RHEA:17325)
Comments:
- Involved in the biosynthesis of lysine in bacteria, cyanobacteria and higher plants.
- Earlier erroneously called 2,3,4,5-tetrahydropyridine-2-carboxylate N-succinyltransferase.
Pathways recorded on its proteins:
- Amino-acid biosynthesis; L-lysine biosynthesis via DAP pathway; LL-2,6-diaminopimelate from (S)-tetrahydrodipicolinate (succinylase route) (278)

Swiss-Prot proteins (278 in 278 organisms):
- Acidovorax ebreus (strain TPSY) (Diaphorobacter sp. (strain TPSY)): dapD (B9MJK9)
- Acidovorax sp. (strain JS42): dapD (A1W7L8)
- Acinetobacter baumannii: dapD (Q5DL43)
- Acinetobacter baumannii (strain AB0057): dapD (B7I595)
- Acinetobacter baumannii (strain AB307-0294): dapD (B7GYD0)
- Acinetobacter baumannii (strain ACICU): dapD (B2HWR7)
- Acinetobacter baumannii (strain ATCC 17978 / DSM 105126 / CIP 53.77 / LMG 1025 / NCDC KC755 / 5377): dapD (A3M7R2)
- Acinetobacter baumannii (strain AYE): dapD (B0VCW7)
- Acinetobacter baumannii (strain SDF): dapD (B0VTA6)
- Acinetobacter baylyi (strain ATCC 33305 / BD413 / ADP1): dapD (Q6F9A5)
- Actinobacillus pleuropneumoniae (Haemophilus pleuropneumoniae): dapD (P41396)
- Actinobacillus pleuropneumoniae serotype 5b (strain L20): dapD (A3N3F7)
- Actinobacillus succinogenes (strain ATCC 55618 / DSM 22257 / CCUG 43843 / 130Z): dapD (A6VP50)
- Aeromonas hydrophila subsp. hydrophila (strain ATCC 7966 / DSM 30187 / BCRC 13018 / CCUG 14551 / JCM 1027 / KCTC 2358 / NCIMB 9240 / NCTC 8049): dapD (A0KHG0)
- Aeromonas salmonicida (strain A449): dapD (A4SQI5)
- Afipia carboxidovorans (strain ATCC 49405 / DSM 1227 / KCTC 32145 / OM5) (Oligotropha carboxidovorans): dapD (B6JJP3)
- Agrobacterium fabrum (strain C58 / ATCC 33970) (Agrobacterium tumefaciens (strain C58)): dapD (Q8UIC6)
- Albidiferax ferrireducens (strain ATCC BAA-621 / DSM 15236 / T118) (Rhodoferax ferrireducens): dapD (Q21WT2)
- Alkalilimnicola ehrlichii (strain ATCC BAA-1101 / DSM 17681 / MLHE-1): dapD (Q0A7H6)
- Alteromonas mediterranea (strain DSM 17117 / CIP 110805 / LMG 28347 / Deep ecotype): dapD (B4RVP7)
- Aromatoleum aromaticum (strain DSM 19018 / LMG 30748 / EbN1) (Azoarcus sp. (strain EbN1)): dapD (Q5NYT9)
- Azoarcus olearius: dapD (A1K717)
- Bartonella bacilliformis (strain ATCC 35685 / KC583 / Herrer 020/F12,63): dapD (A1UUB8)
- Bartonella henselae (strain ATCC 49882 / DSM 28221 / CCUG 30454 / Houston 1) (Rochalimaea henselae): dapD (Q6G549)
- Bartonella quintana (strain Toulouse) (Rochalimaea quintana): dapD (Q6G1F4)
- Bartonella tribocorum (strain DSM 28219 / CCUG 45778 / CIP 105476 / IBS 506): dapD (A9ILJ3)
- Beijerinckia indica subsp. indica (strain ATCC 9039 / DSM 1715 / NCIMB 8712): dapD (B2IDV9)
- Bifidobacterium longum (strain NCC 2705): dapD (Q8G3M4)
- Blochmanniella floridana: dapD (Q7VRE8)
- Blochmanniella pennsylvanica (strain BPEN): dapD (Q493D4)
- Bordetella avium (strain 197N): dapD (Q2L2J5)
- Bordetella bronchiseptica (strain ATCC BAA-588 / NCTC 13252 / RB50) (Alcaligenes bronchisepticus): dapD (P0A4U9)
- Bordetella parapertussis (strain 12822 / ATCC BAA-587 / NCTC 13253): dapD (Q7W8Y2)
- Bordetella pertussis (strain Tohama I / ATCC BAA-589 / NCTC 13251): dapD (P0A4U8)
- Bordetella petrii (strain ATCC BAA-461 / DSM 12804 / CCUG 43448 / CIP 107267 / Se-1111R): dapD (A9IR78)
- Bradyrhizobium diazoefficiens (strain JCM 10833 / BCRC 13528 / IAM 13628 / NBRC 14792 / USDA 110): dapD (Q89BP4)
- Bradyrhizobium sp. (strain BTAi1 / ATCC BAA-1182): dapD (A5ESQ2)
- Bradyrhizobium sp. (strain ORS 278): dapD (A4YLC4)
- Brucella abortus (strain 2308): dapD (Q2YJQ7)
- Brucella abortus (strain S19): dapD (B2SC15)
- Brucella abortus biovar 1 (strain 9-941): dapD (Q576T5)
- Brucella anthropi (strain ATCC 49188 / DSM 6882 / CCUG 24695 / JCM 21032 / LMG 3331 / NBRC 15819 / NCTC 12168 / Alc 37) (Ochrobactrum anthropi): dapD (A6WYL7)
- Brucella canis (strain ATCC 23365 / NCTC 10854 / RM-666): dapD (A9MCV4)
- Brucella melitensis biotype 1 (strain ATCC 23456 / CCUG 17765 / NCTC 10094 / 16M): dapD (Q8YDA8)
- Brucella melitensis biotype 2 (strain ATCC 23457): dapD (C0RMG8)
- Brucella ovis (strain ATCC 25840 / 63/290 / NCTC 10512): dapD (A5VVT4)
- Brucella suis (strain ATCC 23445 / NCTC 10510): dapD (A9WW39)
- Brucella suis biovar 1 (strain 1330): dapD (Q8FV25)
- Buchnera aphidicola subsp. Acyrthosiphon pisum (strain APS) (Acyrthosiphon pisum symbiotic bacterium): dapD (P57323)
- Buchnera aphidicola subsp. Baizongia pistaciae (strain Bp): dapD (Q89AP4)
- Buchnera aphidicola subsp. Schizaphis graminum (strain Sg): dapD (O85290)
- Burkholderia ambifaria (strain ATCC BAA-244 / DSM 16087 / CCUG 44356 / LMG 19182 / AMMD) (Burkholderia cepacia (strain AMMD)): dapD (Q0BE05)
- Burkholderia ambifaria (strain MC40-6): dapD (B1YSH7)
- Burkholderia cenocepacia (strain ATCC BAA-245 / DSM 16553 / LMG 16656 / NCTC 13227 / J2315 / CF5610) (Burkholderia cepacia (strain J2315)): dapD (B4ECP1)
- Burkholderia cenocepacia (strain HI2424): dapD (A0K8F4)
- Burkholderia lata (strain ATCC 17760 / DSM 23089 / LMG 22485 / NCIMB 9086 / R18194 / 383): dapD (Q39F33)
- Burkholderia mallei (strain ATCC 23344): dapD (Q62JB3)
- Burkholderia mallei (strain NCTC 10229): dapD (A2SB60)
- Burkholderia mallei (strain NCTC 10247): dapD (A3MKV6)
- Burkholderia mallei (strain SAVP1): dapD (A1V582)
- Burkholderia multivorans (strain ATCC 17616 / 249): dapD (A9AHT0)
- Burkholderia orbicola (strain AU 1054): dapD (Q1BHJ3)
- Burkholderia orbicola (strain MC0-3): dapD (B1JUG0)
- Burkholderia pseudomallei (strain 1106a): dapD (A3NWP3)
- Burkholderia pseudomallei (strain 668): dapD (A3NAW0)
- Burkholderia pseudomallei (strain K96243): dapD (Q63T02)
- Burkholderia vietnamiensis (strain G4 / LMG 22486) (Burkholderia cepacia (strain R1808)): dapD (A4JF86)
- Campylobacter jejuni subsp. jejuni serotype O:2 (strain ATCC 700819 / NCTC 11168): dapD (Q0P823)
- Caulobacter vibrioides (strain ATCC 19089 / CIP 103742 / CB 15) (Caulobacter crescentus): dapD (Q9ABE7)
- Cereibacter sphaeroides (strain ATCC 17023 / DSM 158 / JCM 6121 / CCUG 31486 / LMG 2827 / NBRC 12203 / NCIMB 8253 / ATH 2.4.1.) (Rhodobacter sphaeroides): dapD (Q3IYR9)
- Cereibacter sphaeroides (strain ATCC 17025 / ATH 2.4.3) (Rhodobacter sphaeroides): dapD (A4WNJ4)
- Cereibacter sphaeroides (strain ATCC 17029 / ATH 2.4.9) (Rhodobacter sphaeroides): dapD (A3PNH8)
- Chelativorans sp. (strain BNC1): dapD (Q11LD4)
- Chromobacterium violaceum (strain ATCC 12472 / DSM 30191 / JCM 1249 / CCUG 213 / NBRC 12614 / NCIMB 9131 / NCTC 9757 / MK): dapD (Q7P0W5)
- Citrobacter koseri (strain ATCC BAA-895 / CDC 4225-83 / SGSC4696): dapD (A8ALC4)
- Colwellia psychrerythraea (strain 34H / ATCC BAA-681) (Vibrio psychroerythus): dapD (Q485H5)
- Corynebacterium glutamicum (strain ATCC 13032 / DSM 20300 / JCM 1318 / BCRC 11384 / CCUG 27702 / LMG 3730 / NBRC 12168 / NCIMB 10025 / NRRL B-2784 / 534): dapD (Q8NRE3)
- Coxiella burnetii (strain CbuG_Q212) (Coxiella burnetii (strain Q212)): dapD (B6J119)
- Coxiella burnetii (strain CbuK_Q154) (Coxiella burnetii (strain Q154)): dapD (B6J928)
- Coxiella burnetii (strain Dugway 5J108-111): dapD (A9KC83)
- Coxiella burnetii (strain RSA 331 / Henzerling II): dapD (A9NCF0)
- Coxiella burnetii (strain RSA 493 / Nine Mile phase I): dapD (Q83DN1)
- Cronobacter sakazakii (strain ATCC BAA-894) (Enterobacter sakazakii): dapD (A7MGS1)
- Cupriavidus metallidurans (strain ATCC 43123 / DSM 2839 / NBRC 102507 / CH34) (Ralstonia metallidurans): dapD (Q1LNH0)
- Cupriavidus necator (strain ATCC 17699 / DSM 428 / KCTC 22496 / NCIMB 10442 / H16 / Stanier 337) (Ralstonia eutropha): dapD (Q0KA05)
- Cupriavidus pinatubonensis (strain JMP 134 / LMG 1197) (Cupriavidus necator (strain JMP 134)): dapD (Q470C6)
- Cupriavidus taiwanensis (strain DSM 17343 / BCRC 17206 / CCUG 44338 / CIP 107171 / LMG 19424 / R1) (Ralstonia taiwanensis (strain LMG 19424)): dapD (B3R2C8)
- Cutibacterium acnes (strain DSM 16379 / KPA171202) (Propionibacterium acnes): dapD (Q6AA30)
- Dechloromonas aromatica (strain RCB): dapD (Q47FA8)
- Delftia acidovorans (strain DSM 14801 / SPH-1): dapD (A9BZY8)
- Dinoroseobacter shibae (strain DSM 16493 / NCIMB 14021 / DFL 12): dapD (A8LJS9)
- Edwardsiella ictaluri (strain 93-146): dapD (C5BHB3)
- Ehrlichia ruminantium (strain Gardel): dapD (Q5FF20)
- Enterobacter sp. (strain 638): dapD (A4W6R1)
- Erwinia tasmaniensis (strain DSM 17950 / CFBP 7177 / CIP 109463 / NCPPB 4357 / Et1/99): dapD (B2VE16)
- Escherichia coli (strain ATCC 8739 / DSM 1576 / NBRC 3972 / NCIMB 8545 / WDCM 00012 / Crooks): dapD (B1IQH5)
- Escherichia coli (strain K12 / DH10B): dapD (B1XD35)
- Escherichia coli (strain K12 / MC4100 / BW2952): dapD (C4ZRQ8)
- Escherichia coli (strain K12): dapD (P0A9D8)
- Escherichia coli (strain SE11): dapD (B6HZE0)
- Escherichia coli (strain SMS-3-5 / SECEC): dapD (B1LGW7)
- Escherichia coli (strain UTI89 / UPEC): dapD (Q1RG24)
- Escherichia coli O127:H6 (strain E2348/69 / EPEC): dapD (B7UIL1)
- Escherichia coli O139:H28 (strain E24377A / ETEC): dapD (A7ZHQ6)
- Escherichia coli O157:H7: dapD (Q8X8Y7)
- Escherichia coli O157:H7 (strain EC4115 / EHEC): dapD (B5Z0E4)
- Escherichia coli O17:K52:H18 (strain UMN026 / ExPEC): dapD (B7N833)
- Escherichia coli O1:K1 / APEC: dapD (A1A7L0)
- Escherichia coli O45:K1 (strain S88 / ExPEC): dapD (B7MBE7)
- Escherichia coli O6:H1 (strain CFT073 / ATCC 700928 / UPEC): dapD (Q8FL11)
- Escherichia coli O6:K15:H31 (strain 536 / UPEC): dapD (Q0TLG7)
- Escherichia coli O7:K1 (strain IAI39 / ExPEC): dapD (B7NIC7)
- Escherichia coli O8 (strain IAI1): dapD (B7M1A5)
- Escherichia coli O9:H4 (strain HS): dapD (A7ZWB2)
- Escherichia fergusonii (strain ATCC 35469 / DSM 13698 / CCUG 18766 / IAM 14443 / JCM 21226 / LMG 7866 / NBRC 102419 / NCTC 12128 / CDC 0568-73): dapD (B7LWA5)
- Geodermatophilus obscurus (strain ATCC 25078 / DSM 43160 / JCM 3152 / CCUG 61914 / KCC A-0152 / KCTC 9177 / NBRC 13315 / NRRL B-3577 / G-20): dapD (D2S9Y8)
- Gillisella ampelina (strain ATCC BAA-846 / DSM 112012 / S4) (Agrobacterium vitis): dapD (B9JZL8)
- Gluconobacter oxydans (strain 621H) (Gluconobacter suboxydans): dapD (Q5FPX6)
- Granulibacter bethesdensis (strain ATCC BAA-1260 / CGDNIH1): dapD (Q0BUB8)
- Haemophilus ducreyi (strain 35000HP / ATCC 700724): dapD (Q7VNC4)
- Haemophilus influenzae (strain 86-028NP): dapD (Q4QL69)
- Haemophilus influenzae (strain ATCC 51907 / DSM 11121 / KW20 / Rd): dapD (P45284)
- Haemophilus influenzae (strain PittEE): dapD (A5UCM7)
- Helicobacter pylori (strain ATCC 700392 / 26695) (Campylobacter pylori): dapD (O25343)
- Herminiimonas arsenicoxydans: dapD (A4G4R0)
- Histophilus somni (strain 129Pt) (Haemophilus somnus): dapD (Q0I2K0)
- Histophilus somni (strain 2336) (Haemophilus somnus): dapD (B0UTX7)
- Idiomarina loihiensis (strain ATCC BAA-735 / DSM 15497 / L2-TR): dapD (Q5QXS9)
- Jannaschia sp. (strain CCS1): dapD (Q28VJ6)
- Janthinobacterium sp. (strain Marseille) (Minibacterium massiliensis): dapD (A6SZR2)
- Klebsiella oxytoca: dapD (P41397)
- Klebsiella pneumoniae subsp. pneumoniae (strain ATCC 700721 / MGH 78578): dapD (A6T4W8)
- Klebsiella variicola (strain 342) (Klebsiella pneumoniae): dapD (B5Y1K5)
- Laribacter hongkongensis (strain HLHK9): dapD (C1DD37)
- Legionella pneumophila (strain Corby): dapD (A5IG27)
- Legionella pneumophila (strain Lens): dapD (Q5WY20)
- Legionella pneumophila (strain Paris): dapD (Q5X6L6)
- Legionella pneumophila subsp. pneumophila (strain Philadelphia 1 / ATCC 33152 / DSM 7513): dapD (Q5ZX45)
- Leptothrix cholodnii (strain ATCC 51168 / LMG 8142 / SP-6) (Leptothrix discophora (strain SP-6)): dapD (B1Y6E5)
- Mannheimia succiniciproducens (strain KCTC 0769BP / MBEL55E): dapD (Q65TC6)
- Maricaulis maris (strain MCS10) (Caulobacter maris): dapD (Q0ASJ0)
- Mesorhizobium japonicum (strain LMG 29417 / CECT 9101 / MAFF 303099) (Mesorhizobium loti (strain MAFF 303099)): dapD (Q98D61)
- Methylobacillus flagellatus (strain ATCC 51484 / DSM 6875 / VKM B-1610 / KT): dapD (Q1H054)
- Methylobacterium nodulans (strain LMG 21967 / CNCM I-2342 / ORS 2060): dapD (B8IHY5)
- Methylobacterium sp. (strain 4-46): dapD (B0UJH5)
- Methylococcus capsulatus (strain ATCC 33009 / NCIMB 11132 / Bath): dapD (Q608K0)
- Methylorubrum extorquens (strain PA1) (Methylobacterium extorquens): dapD (A9W317)
- Methylorubrum populi (strain ATCC BAA-705 / NCIMB 13946 / BJ001) (Methylobacterium populi): dapD (B1ZGG8)
- Micrococcus luteus (strain ATCC 4698 / DSM 20030 / JCM 1464 / CCM 169 / CCUG 5858 / IAM 1056 / NBRC 3333 / NCIMB 9278 / NCTC 2665 / VKM Ac-2230) (Micrococcus lysodeikticus): dapD (C5CBB6)
- Mycobacterium bovis (strain ATCC BAA-935 / AF2122/97): dapD (Q7U0E7)
- Mycobacterium tuberculosis (strain ATCC 25618 / H37Rv): dapD (P9WP21)
- Mycobacterium tuberculosis (strain CDC 1551 / Oshkosh): dapD (P9WP20)
- Mycolicibacterium smegmatis (strain ATCC 700084 / mc(2)155) (Mycobacterium smegmatis): dapD (A0R2G5)
- Neisseria gonorrhoeae (strain ATCC 700825 / FA 1090): dapD (Q5F695)
- Neisseria gonorrhoeae (strain NCCP11945): dapD (B4RNN0)
- Neisseria meningitidis serogroup A / serotype 4A (strain DSM 15465 / Z2491): dapD (Q9JSS7)
- Neisseria meningitidis serogroup B (strain ATCC BAA-335 / MC58): dapD (Q9K152)
- Neisseria meningitidis serogroup C (strain 053442): dapD (A9M2Y6)
- Neisseria meningitidis serogroup C / serotype 2a (strain ATCC 700532 / DSM 15464 / FAM18): dapD (A1KVU9)
- Nitratiruptor sp. (strain SB155-2): dapD (A6Q5J0)
- Nitrobacter hamburgensis (strain DSM 10229 / NCIMB 13809 / X14): dapD (Q1QH73)
- Nitrobacter winogradskyi (strain ATCC 25391 / DSM 10237 / CIP 104748 / NCIMB 11846 / Nb-255): dapD (Q3SN24)
- Nitrosococcus oceani (strain ATCC 19707 / BCRC 17464 / JCM 30415 / NCIMB 11848 / C-107): dapD (Q3J9B1)
- Nitrosomonas europaea (strain ATCC 19718 / CIP 103999 / KCTC 2705 / NBRC 14298): dapD (Q82S90)
- Nitrosomonas eutropha (strain DSM 101675 / C91 / Nm57): dapD (Q0AJF8)
- Nitrosospira multiformis (strain ATCC 25196 / NCIMB 11849 / C 71): dapD (Q2Y7X5)
- Novosphingobium aromaticivorans (strain ATCC 700278 / DSM 12444 / CCUG 56034 / CIP 105152 / NBRC 16084 / F199): dapD (Q2G798)
- Paraburkholderia phymatum (strain DSM 17167 / CIP 108236 / LMG 21445 / STM815) (Burkholderia phymatum): dapD (B2JID7)
- Paraburkholderia phytofirmans (strain DSM 17436 / LMG 22146 / PsJN) (Burkholderia phytofirmans): dapD (B2T5K6)
- Paraburkholderia xenovorans (strain LB400): dapD (Q13XA4)
- Paracidovorax citrulli (strain AAC00-1) (Acidovorax citrulli): dapD (A1TQ21)
- Paracoccus denitrificans (strain Pd 1222): dapD (A1B507)
- Paramagnetospirillum magneticum (strain ATCC 700264 / AMB-1) (Magnetospirillum magneticum): dapD (Q2W0E8)
- Parvibaculum lavamentivorans (strain DS-1 / DSM 13023 / NCIMB 13966): dapD (A7HPQ7)
- Pasteurella multocida (strain Pm70): dapD (Q9CMZ2)
- Pectobacterium atrosepticum (strain SCRI 1043 / ATCC BAA-672) (Erwinia carotovora subsp. atroseptica): dapD (Q6D8E6)
- Pelagibacter ubique (strain HTCC1062): dapD (Q4FNF4)
- Photorhabdus laumondii subsp. laumondii (strain DSM 15139 / CIP 105565 / TT01) (Photorhabdus luminescens subsp. laumondii): dapD (Q7N8Q0)
- Polynucleobacter asymbioticus (strain DSM 18221 / CIP 109841 / QLW-P1DMWA-1) (Polynucleobacter necessarius subsp. asymbioticus): dapD (A4SYV8)
- Proteus mirabilis (strain HI4320): dapD (B4F2D6)
- Pseudoalteromonas translucida (strain TAC 125): dapD (Q3IIZ6)
- Pseudomonas aeruginosa (strain ATCC 15692 / DSM 22644 / CIP 104116 / JCM 14847 / LMG 12228 / 1C / PRS 101 / PAO1): dapD (G3XD76)
- Pseudomonas paraeruginosa (strain DSM 24068 / PA7) (Pseudomonas aeruginosa (strain PA7)): dapD (A6V1C2)
- Pseudomonas putida (strain ATCC 47054 / DSM 6125 / CFBP 8728 / NCIMB 11950 / KT2440): dapD (Q88MP1)
- Psychrobacter arcticus (strain DSM 17307 / VKM B-2377 / 273-4): dapD (Q4FTR7)
- Psychrobacter cryohalolentis (strain ATCC BAA-1226 / DSM 17306 / VKM B-2378 / K5): dapD (Q1QCU5)
- Psychrobacter sp. (strain PRwf-1): dapD (A5WDV6)
- Ralstonia nicotianae (strain ATCC BAA-1114 / GMI1000) (Ralstonia solanacearum): dapD (Q8XZK2)
- Ralstonia pickettii (strain 12J): dapD (B2UAZ4)
- Rhizobium etli (strain ATCC 51251 / DSM 11541 / JCM 21823 / NBRC 15573 / CFN 42): dapD (Q2KD46)
- Rhizobium etli (strain CIAT 652): dapD (B3PZG1)
- Rhizobium johnstonii (strain DSM 114642 / LMG 32736 / 3841) (Rhizobium leguminosarum bv. viciae): dapD (Q1MM74)
- Rhizobium leguminosarum bv. trifolii (strain WSM2304): dapD (B5ZN24)
- Rhizobium meliloti (strain 1021) (Ensifer meliloti) (Sinorhizobium meliloti): dapD (Q92SG5)
- Rhizobium rhizogenes (strain K84 / ATCC BAA-868) (Agrobacterium radiobacter): dapD (B9J8D1)
- Rhodopseudomonas palustris (strain ATCC BAA-98 / CGA009): dapD (Q6NC47)
- Rhodopseudomonas palustris (strain BisA53): dapD (Q07TX5)
- Rhodopseudomonas palustris (strain BisB18): dapD (Q21B54)
- Rhodopseudomonas palustris (strain BisB5): dapD (Q13F24)
- Rhodopseudomonas palustris (strain TIE-1): dapD (B3QCH6)
- Rhodospirillum rubrum (strain ATCC 11170 / ATH 1.1.1 / DSM 467 / LMG 4362 / NCIMB 8255 / S1): dapD (Q2RNM2)
- Rickettsia akari (strain Hartford): dapD (A8GMH0)
- Rickettsia bellii (strain RML369-C): dapD (Q1RHE0)
- Rickettsia conorii (strain ATCC VR-613 / Malish 7): dapD (Q92J26)
- Rickettsia felis (strain ATCC VR-1525 / URRWXCal2) (Rickettsia azadi): dapD (Q4UKK3)
- Rickettsia prowazekii (strain Madrid E): dapD (Q9ZDX0)
- Rickettsia rickettsii (strain Sheila Smith): dapD (A8GR33)
- Rickettsia typhi (strain ATCC VR-144 / Wilmington): dapD (Q68XH5)
- Roseobacter denitrificans (strain ATCC 33942 / OCh 114) (Erythrobacter sp. (strain OCh 114)) (Roseobacter denitrificans): dapD (Q16DM5)
- Rothia mucilaginosa (strain DY-18) (Stomatococcus mucilaginosus): dapD (D2NS11)
- Ruegeria pomeroyi (strain ATCC 700808 / DSM 15171 / DSS-3) (Silicibacter pomeroyi): dapD (Q5LN75)
- Salinispora tropica (strain ATCC BAA-916 / DSM 44818 / JCM 13857 / NBRC 105044 / CNB-440): dapD (A4XB85)
- Salmonella agona (strain SL483): dapD (B5F8S7)
- Salmonella arizonae (strain ATCC BAA-731 / CDC346-86 / RSK2980): dapD (A9MPJ6)
- Salmonella choleraesuis (strain SC-B67): dapD (Q57T42)
- Salmonella dublin (strain CT_02021853): dapD (B5FJ13)
- Salmonella enteritidis PT4 (strain P125109): dapD (B5R3H8)
- Salmonella gallinarum (strain 287/91 / NCTC 13346): dapD (B5RHF1)
- Salmonella heidelberg (strain SL476): dapD (B4TK41)
- Salmonella newport (strain SL254): dapD (B4SUZ5)
- Salmonella paratyphi A (strain AKU_12601): dapD (B5BL93)
- Salmonella paratyphi A (strain ATCC 9150 / SARB42): dapD (Q5PD57)
- Salmonella paratyphi B (strain ATCC BAA-1250 / SPB7): dapD (A9N0R2)
- Salmonella paratyphi C (strain RKS4594): dapD (C0Q5S6)
- Salmonella schwarzengrund (strain CVM19633): dapD (B4TXR8)
- Salmonella typhi: dapD (Q8Z9A8)
- Salmonella typhimurium (strain LT2 / SGSC1412 / ATCC 700720): dapD (Q8ZRP4)
- Serratia proteamaculans (strain 568): dapD (A8GIE9)
- Shewanella amazonensis (strain ATCC BAA-1098 / SB2B): dapD (A1S4N7)
- Shewanella baltica (strain OS155 / ATCC BAA-1091): dapD (A3D2K2)
- Shewanella baltica (strain OS185): dapD (A6WLA3)
- Shewanella baltica (strain OS195): dapD (A9KUK2)
- Shewanella denitrificans (strain OS217 / ATCC BAA-1090 / DSM 15013): dapD (Q12NZ0)
- Shewanella frigidimarina (strain NCIMB 400): dapD (Q085E5)
- Shewanella halifaxensis (strain HAW-EB4): dapD (B0TP86)
- Shewanella loihica (strain ATCC BAA-1088 / PV-4): dapD (A3QGA6)
- Shewanella oneidensis (strain ATCC 700550 / JCM 31522 / CIP 106686 / LMG 19005 / NCIMB 14063 / MR-1): dapD (Q8EGH9)
- Shewanella pealeana (strain ATCC 700345 / ANG-SQ1): dapD (A8H6L9)
- Shewanella putrefaciens (strain CN-32 / ATCC BAA-453): dapD (A4Y540)
- Shewanella sediminis (strain HAW-EB3): dapD (A8FY45)
- Shewanella sp. (strain ANA-3): dapD (A0KZ26)
- Shewanella sp. (strain MR-4): dapD (Q0HGV2)
- Shewanella sp. (strain MR-7): dapD (Q0HT59)
- Shewanella sp. (strain W3-18-1): dapD (A1RLN0)
- Shigella boydii serotype 18 (strain CDC 3083-94 / BS512): dapD (B2U308)
- Shigella boydii serotype 4 (strain Sb227): dapD (Q325X4)
- Shigella dysenteriae serotype 1 (strain Sd197): dapD (Q32JU3)
- Shigella flexneri: dapD (P0A9D9)
- Shigella flexneri serotype 5b (strain 8401): dapD (Q0T843)
- Shigella sonnei (strain Ss046): dapD (Q3Z5J2)
- Sinorhizobium fredii (strain NBRC 101917 / NGR234): dapD (C3MF35)
- Sinorhizobium medicae (strain WSM419) (Ensifer medicae): dapD (A6U5J9)
- Sodalis glossinidius (strain morsitans): dapD (Q2NRK4)
- Streptomyces coelicolor (strain ATCC BAA-471 / A3(2) / M145): dapD (Q9X9V6)
- Sulfurimonas denitrificans (strain ATCC 33889 / DSM 1251) (Thiomicrospira denitrificans (strain ATCC 33889 / DSM 1251)): dapD (Q30RL0)
- Sulfurovum sp. (strain NBC37-1): dapD (A6QAM9)
- Thioalkalivibrio sulfidiphilus (strain HL-EbGR7): dapD (B8GPS1)
- Thiobacillus denitrificans (strain ATCC 25259 / T1): dapD (Q3SJI4)
- Tolumonas auensis (strain DSM 9187 / NBRC 110442 / TA 4): dapD (C4L868)
- Unknown prokaryotic organism: dapD (P56220)
- Variovorax paradoxus (strain S110): dapD (C5CLT4)
- Vibrio cholerae serotype O1 (strain ATCC 39315 / El Tor Inaba N16961): dapD (Q9KPN7)
- Wigglesworthia glossinidia brevipalpis: dapD (Q8D2G0)
- Wolbachia pipientis wMel: dapD (Q73H59)
- Wolbachia sp. subsp. Brugia malayi (strain TRS): dapD (Q5GSI7)
- Xylella fastidiosa (strain 9a5c): dapD (Q9PH32)
- Xylella fastidiosa (strain Temecula1 / ATCC 700964): dapD (Q87F51)
- Yersinia enterocolitica serotype O:8 / biotype 1B (strain NCTC 13174 / 8081): dapD (A1JP86)
- Yersinia pestis: dapD (Q8ZH69)
- Yersinia pestis (strain Pestoides F): dapD (A4TL95)
- Yersinia pestis bv. Antiqua (strain Angola): dapD (A9R398)
- Yersinia pestis bv. Antiqua (strain Antiqua): dapD (Q1CAN9)
- Yersinia pestis bv. Antiqua (strain Nepal516): dapD (Q1CFE3)
- Yersinia pseudotuberculosis serotype I (strain IP32953): dapD (Q667I6)
- Yersinia pseudotuberculosis serotype IB (strain PB1/+): dapD (B2JZ37)
- Yersinia pseudotuberculosis serotype O:1b (strain IP 31758): dapD (A7FFG6)
- Yersinia pseudotuberculosis serotype O:3 (strain YPIII): dapD (B1JQF7)
- Zymomonas mobilis subsp. mobilis (strain ATCC 31821 / ZM4 / CP4): dapD (Q5NQF0)
